Possible Homo sapiens genes, matched automatically to the figure's text: ERBB2, PTEN, MTOR

Caption: ErbB2 cellular signaling pathways and lapatinib mechanism of action. ErbB2 (HER2) is a transmembrane tyrosine kinase activated by dimerization with itself or other ErbB proteins (i.e. ErbB1, ErbB3). Binding of ErbB1 ligands to ErbB1 stimulates heterodimerization with ErbB2 and activation of downstream signaling pathways, including PI3K, Akt protein kinase and mTOR, resulting in an increase in cell proliferation. The PTEN protein has tumor suppressor activity in this signaling pathway and loss of PTEN, as well as upregulation of IGF-1R signaling, is associated with trastuzumab resistance. Lapatinib blocks the activation of the ErbB2 signaling pathway by inhibiting the intracellular tyrosine kinase of ErbB1 and ErbB2 and may circumvent trastuzumab resistance associated with upregulation of IGF-1R signaling. Lapatinib also binds to the p95 truncated variant of ErbB2 (p95 ErbB2) and inhibits cell proliferation in trastuzumab-resistant cells expressing p95 ErbB2. ErbB1, human epidermal growth factor receptor 1 (EGFR); ErbB2, human epidermal growth factor receptor 2 (ErbB2); IGF-1R, insulin-like growth factor-1 receptor; PI3K, phosphatidylinositol-3-kinase; PTEN, Phosphatase and tensin homolog deleted on chromosome 10; mTOR, mammalian target of rapamycin.
Paper: Management of ErbB2-positive Breast Cancer: Insights from Preclinical and Clinical Studies with Lapatinib. Charles Vogel, et al. Jpn J Clin Oncol. 2010 Nov;40(11):999-1013. PMC2964177, F1
Pathway figure: ErbB2 cellular signaling pathways and lapatinib mechanism of action
